Caption: Mechanisms of action of immunotherapies in NMO. The autoimmune reaction in NMO arises in the secondary immune organs as a result of a failure of immune tolerance, pro-inflammatory antigen presentation, and emergence of anti-AQP4 antibody and Th17 cells. The inflammatory reaction evolves in a cascade-like fashion and utilizes several points of augmentation, diversification and integration. Monoclonal antibody therapies target B-lineage cells (anti-CD19, anti-CD20) and the humoral effector molecules/receptors (anti-complement 5, anti-IL-6 receptor) mediating the principal pathway of the disease pathogenesis. Conventional immunosuppressants are non-specific and exert broader cytotoxic effects on the immune cells. APC, antigen presenting cells; Ab, antibody; B, B cell; C5, component 5 of complement; CX, cytotoxic agent; IL, interleukin; IS, immunosuppressant; IVIG, intravenous immunoglobulin; PL, plasma cell; PMN, polymorphonuclear cell; Th0, T helper 0 cell; Th1, T helper 1 cell; Th17, T helper 17 cell; Treg, T regulatory cell.
Paper: Can Immune Tolerance Be Re-established in Neuromyelitis Optica?. Eileah Loda, et al. Front Neurol. 2021;12:783304. PMC8721118, F2
Pathway figure: Can Immune Tolerance Be Re-established in Neuromyelitis Optica?
